MNXR135160: [1,4-(N-Acetyl-beta-D-glucosaminyl)]n glycanohydrolase

Reaction: N-acetyl-D-glucosaminide (MNXM8906) = H2O (WATER)
Not balanced or not checked.
Compounds:
- N-acetyl-D-glucosaminide (MNXM8906; chebi:28401), C8H14NO6*, charge 0, SMILES [*]OC1O[C@H](CO)[C@@H](O)[C@H](O)[C@H]1NC(C)=O
- H2O (WATER; mnx:WATER), H2O, charge 0, SMILES [H]O[H]
EC numbers: 3.2.1.14 (chitinase)

The same reaction in each source database:
- ModelSEED rxn06152 ([1,4-(N-Acetyl-beta-D-glucosaminyl)]n glycanohydrolase; R02334): H2O = N-Acetyl-D-glucosaminide
